putative sporulation hydrolase
KEGG ortholog K25519
Symbol: cotR

## Genes in model organisms
* Bacillus subtilis subsp. subtilis 168: cotR
